cysteinylglycine
Homo sapiens, Comparative Toxicogenomics Database, MeSH C028505

Effects on cell and tissue processes:
- [potassium bromate affects regulation of cellular metabolic process] which results in decreased abundance of cysteinylglycine, in Kidney Tubules, Proximal, Cell Line (PMID 30559759)
